# Penciclovir (USAN/INN)
KEGG drug D05407
Also called: Denavir (TN)

Properties:
- Formula: C10H15N5O3
- Exact mass: 253.1175
- Mol weight: 253.26

Efficacy:
- Antiviral, DNA polymerase inhibitor

Diseases:
- Herpes labialis

Targets:
- Herpesvirus DNA polymerase

Pathways of the targets:
- Viral replication (ko03240)

Class:
- Antiviral
- DG02840  Anti-herpesvirus agent

Classification:
- Anatomical Therapeutic Chemical (ATC) classification > D DERMATOLOGICALS > D06 ANTIBIOTICS AND CHEMOTHERAPEUTICS FOR DERMATOLOGICAL USE > D06B CHEMOTHERAPEUTICS FOR TOPICAL USE > D06BB Antivirals > D06BB06 Penciclovir
- Anatomical Therapeutic Chemical (ATC) classification > J ANTIINFECTIVES FOR SYSTEMIC USE > J05 ANTIVIRALS FOR SYSTEMIC USE > J05A DIRECT ACTING ANTIVIRALS > J05AB Nucleosides and nucleotides excl. reverse transcriptase inhibitors > J05AB13 Penciclovir
- USP drug classification > Dermatological Agents > Topical Anti-infectives > Antivirals, Dermatological > Penciclovir
- Drug groups > Antiviral > DG02840  Anti-herpesvirus agent > DG00408  Penciclovir
- Drug classes > Antiviral > DG02840  Anti-herpesvirus agent
- Antimicrobials > Antivirals > Genome replication inhibitor > Herpesvirus DNA polymerase inhibitor
- Prodrugs [br08324.html]

Comment:
- Same as: C07417
- ATC code: D06BB06 J05AB13
- Chemical structure group: DG00408
- Product (DG00408): D05407<US>

Cross-references:
- CAS: 39809-25-1
- PubChem: 47207082
- PDB-CCD: PE2[PDBj]
- LigandBox: D05407
- NIKKAJI: J228.035C
